yeast-GEM: Riboflavin metabolism
Organism: Saccharomyces cerevisiae S288C
16 reactions and 15 genes.

1. 3,4-dihydroxy-2-butanone-4-phosphate synthase, EC 4.1.99.12
   D-ribulose 5-phosphate -> 2-hydroxy-3-oxobutyl phosphate + formate + H+  (cytoplasm)
   Genes: RIB3
   Evidence: PMID 12595523
   KEGG R07281; MetaNetX MNXR97178

2. riboflavin synthase, EC 2.5.1.78
   2-hydroxy-3-oxobutyl phosphate + 5-amino-6-(D-ribitylamino)uracil -> 6,7-dimethyl-8-(1-D-ribityl)lumazine + H+ + 2 H2O + phosphate  (cytoplasm)
   Genes: RIB4
   KEGG R04457; MetaNetX MNXR97501
   Note: model.S(601,738) curated (PR #222)

3. riboflavin synthase, EC 2.5.1.9
   2 6,7-dimethyl-8-(1-D-ribityl)lumazine + H+ -> 5-amino-6-(D-ribitylamino)uracil + riboflavin  (cytoplasm)
   Genes: RIB5
   KEGG R00066; MetaNetX MNXR103430
   Note: model.S(601,739) curated (PR #222)

4. riboflavin kinase, EC 2.7.1.26
   ATP + riboflavin -> ADP + FMN + H+  (cytoplasm)
   Genes: FMN1
   KEGG R00549; MetaNetX MNXR103429

5. FMN adenylyltransferase, EC 2.7.7.2
   ATP + FMN + H+ -> diphosphate + FAD  (cytoplasm)
   Genes: FAD1
   KEGG R00161; MetaNetX MNXR95501

6. FMN reductase, EC 1.5.1.39
   FMN + 2 H+ + NADH -> FMNH2 + NAD  (cytoplasm)
   Genes: LOT6
   Evidence: PMID 15184374
   KEGG R05705; MetaNetX MNXR99607
   Note: model.S(601,338) curated (PR #222)

7. FMN reductase, EC 1.5.1.39
   FMN + 2 H+ + NADPH -> FMNH2 + NADP(+)  (cytoplasm)
   Genes: LOT6
   Evidence: PMID 15184374
   KEGG R05706; MetaNetX MNXR99597
   Note: model.S(601,339) curated (PR #222)

8. riboflavin-5-phosphate phosphohydrolase, EC 3.1.3.2
   FMN + H2O <-> phosphate + riboflavin  (cytoplasm)
   Genes: DIA3
   KEGG R00548; MetaNetX MNXR95393
   Note: added after new annotation (PR #142)

9. acid phosphatase (secreted), EC 3.1.3.2
   FMN + H2O -> phosphate + riboflavin  (extracellular)
   Genes: PHO5 or PHO11 or PHO3 or PHO12
   Evidence: PMID 13405892
   KEGG R00548; MetaNetX MNXR95393

10. GTP cyclohydrolase II, EC 3.5.4.25
   GTP + 3 H2O -> 2,5-diamino-4-hydroxy-6-(5-phosphoribosylamino)pyrimidine + diphosphate + formate + 2 H+  (cytoplasm)
   Genes: RIB1
   KEGG R00425; MetaNetX MNXR100455

11. 2,5-diamino-6-ribosylamino-4(3H)-pyrimidinone 5'-phosphate reductase (NADPH), EC 1.1.1.302
   2,5-diamino-4-hydroxy-6-(5-phosphoribosylamino)pyrimidine + H+ + NADPH -> 2,5-diamino-6-(5-phosphono)ribitylamino-4(3H)-pyrimidinone + NADP(+)  (cytoplasm)
   Genes: RIB7
   Evidence: PMID 9068650
   KEGG R09376; MetaNetX MNXR112804

12. 2,5-diamino-6-ribitylamino-4(3H)-pyrimidinone 5'-phosphate deaminase, EC 3.5.4.26, 5.4.99.28
   2,5-diamino-6-(5-phosphono)ribitylamino-4(3H)-pyrimidinone + H+ + H2O -> 5-amino-6-(5-phosphoribitylamino)uracil + ammonium  (cytoplasm)
   Genes: RIB2
   Evidence: PMID 9068650
   KEGG R09377; MetaNetX MNXR112805
   Note: KEGG ID curated (PR #220)

13. pyrimidine phosphatase
   5-amino-6-(5-phosphoribitylamino)uracil + H2O -> 5-amino-6-(D-ribitylamino)uracil + phosphate  (cytoplasm)
   KEGG R07280; MetaNetX MNXR96145

14. riboflavin kinase, EC 2.7.1.26
   ATP + riboflavin -> ADP + FMN + H+  (mitochondrion)
   Genes: FMN1
   KEGG R00549; MetaNetX MNXR103429

15. FMN adenylyltransferase
   ATP + FMN + H+ -> diphosphate + FAD  (mitochondrion)
   Genes: FAD1
   KEGG R00161; MetaNetX MNXR95501

16. flavin prenyltransferase, EC 2.5.1.129
   dimethylallyl phosphate + FMNH2 <-> phosphate + prenylated FMNH2  (mitochondrion)
   Genes: PAD1
   Rhea 37743; KEGG R11225; MetaNetX MNXR114523
   Note: New rxns from databases curation (PR #304)

Genes: RIB2, RIB7, RIB3, PHO5, PHO11, PHO3, PHO12, FAD1, LOT6, RIB1, FMN1, RIB4, RIB5, DIA3, PAD1